MNXR202271: reaction in the MetaNetX namespace

Reaction: bromide [side 1] = bromide [side 2]
Mass and charge balanced. Transport between compartments.
Compounds:
- bromide (MNXM740736; chebi:15858), Br, charge -1, SMILES [Br-]

The same reaction in each source database:
- Rhea 75383: bromide(in) = bromide(out)
